trim33 (ZFIN:ZDB-GENE-030131-2773)
GO-CAM causal activity model. Organism: Danio rerio.

Annotated activities:
- trim33 acts causally upstream of or within primitive hemopoiesis [mutant phenotype: PMID 9007250]
- trim33 acts causally upstream of or within regulation of transcription elongation by RNA polymerase II [genetic interaction: PMID 20603019]
- trim33 acts causally upstream of or within macrophage migration [mutant phenotype: PMID 28724755]
- trim33 acts causally upstream of or within developmental pigmentation [mutant phenotype: PMID 9007256]
- trim33 acts causally upstream of or within macrophage chemotaxis [mutant phenotype: PMID 28724755]
- trim33 acts causally upstream of or within neutrophil migration [mutant phenotype: PMID 28724755]
- trim33 acts causally upstream of or within fin development [mutant phenotype: PMID 9007245]
- trim33 acts causally upstream of or within embryonic hemopoiesis [mutant phenotype: PMID 9007251]
- trim33 acts causally upstream of or within post-embryonic hemopoiesis [mutant phenotype: PMID 15314655]
- trim33 acts causally upstream of or within neutrophil chemotaxis [mutant phenotype: PMID 28724755]
- trim33 acts causally upstream of or within erythrocyte differentiation [genetic interaction: PMID 20603019]